L-asparagine biosynthesis III (tRNA-dependent) (MetaCyc pathway; reactions matched in BKMS-react)

1. L-glutamine + H2O = L-glutamate + NH3
   enzyme: tryptophanyl aminopeptidase (EC 3.4.11.17); asparaginase (EC 3.5.1.1) [Homo sapiens ASRGL1, ASPG; Mus musculus Asrgl1, Aspg; Saccharomyces cerevisiae S288C ASP3-1, ASP3-2, ASP3-3, ASP3-4, ASP1; Escherichia coli K-12 ansA, ansB; Bacillus subtilis subsp. subtilis str. 168 ansA, ansZ]; glutaminase (EC 3.5.1.2) [Homo sapiens ASNS, QRSL1, GLS, GLS2, CAD; Mus musculus Asns, Qrsl1, Gls, Gls2, Cad; Saccharomyces cerevisiae S288C HER2, HIS7, URA2, SNO1, SNO2, SNO3; Escherichia coli K-12 glsA1, glsA2, hisH; Arabidopsis thaliana GATA, HISN4, PDX2; Bacillus subtilis subsp. subtilis str. 168 gatA, glsA1, glsA2, hisH, pdxT, purQ]; glutamin-(asparagin-)ase (EC 3.5.1.38); peptidyl-glutaminase (EC 3.5.1.43); protein-glutamine glutaminase (EC 3.5.1.44) [Homo sapiens TGM2; Mus musculus Tgm2; Escherichia coli K-12 cheB; Bacillus subtilis subsp. subtilis str. 168 cheB, cheD]; imidazole glycerol phosphate synthase (EC 4.3.1.B2); imidazole glycerol-phosphate synthase (EC 4.3.2.10) [Saccharomyces cerevisiae S288C HIS7; Escherichia coli K-12 hisH, hisF; Arabidopsis thaliana HISN4; Bacillus subtilis subsp. subtilis str. 168 hisH, hisF]; pyridoxal 5'-phosphate synthase (glutamine hydrolysing) (EC 4.3.3.6) [Saccharomyces cerevisiae S288C SNO1, SNO2, SNO3, SNZ1, SNZ2, SNZ3; Arabidopsis thaliana PDX11, PDX13, PDX2; Bacillus subtilis subsp. subtilis str. 168 pdxS, pdxT]; CTP synthase (glutamine hydrolysing) (EC 6.3.4.2) [Homo sapiens CTPS1, CTPS2; Mus musculus Ctps1, Ctps2; Saccharomyces cerevisiae S288C URA7, URA8; Escherichia coli K-12 pyrG; Bacillus subtilis subsp. subtilis str. 168 pyrG]; lipid II isoglutaminyl synthase (glutamine-hydrolysing) (EC 6.3.5.13); GMP synthase (glutamine-hydrolysing) (EC 6.3.5.2) [Homo sapiens GMPS; Mus musculus Gmps; Saccharomyces cerevisiae S288C GUA1; Escherichia coli K-12 guaA; Bacillus subtilis subsp. subtilis str. 168 guaA]; asparagine synthase (glutamine-hydrolysing) (EC 6.3.5.4) [Homo sapiens ASNS; Mus musculus Asns; Saccharomyces cerevisiae S288C ASN1, ASN2; Escherichia coli K-12 asnB; Arabidopsis thaliana ASN1, ASN2, ASN3; Bacillus subtilis subsp. subtilis str. 168 asnB, asnH, asnO]; carbamoyl-phosphate synthase (glutamine-hydrolysing) (EC 6.3.5.5) [Homo sapiens CAD; Mus musculus Cad; Saccharomyces cerevisiae S288C CPA1, CPA2, URA2; Escherichia coli K-12 carA, carB; Arabidopsis thaliana CARA, CARB; Bacillus subtilis subsp. subtilis str. 168 pyrAA, pyrAB, carA, carB]; asparaginyl-tRNA synthase (glutamine-hydrolysing) (EC 6.3.5.6) [Bacillus subtilis subsp. subtilis str. 168 gatB]; glutaminyl-tRNA synthase (glutamine-hydrolysing) (EC 6.3.5.7) [Homo sapiens GATB; Mus musculus Gatb; Saccharomyces cerevisiae S288C PET112; Arabidopsis thaliana GATB; Bacillus subtilis subsp. subtilis str. 168 gatB]; gamma-glutamyltransferase (EC 2.3.2.2) [Homo sapiens GGT1, GGT3P, GGT5, GGT6, GGT7; Mus musculus Ggt1, Ggt5, Ggt6, Ggt7; Saccharomyces cerevisiae S288C ECM38; Escherichia coli K-12 ggt; Arabidopsis thaliana GGT1, GGT2, GGT3; Bacillus subtilis subsp. subtilis str. 168 ggt, ywrD];  (EC 2.4.2); amidophosphoribosyltransferase (EC 2.4.2.14) [Homo sapiens PPAT; Mus musculus Ppat; Saccharomyces cerevisiae S288C ADE4; Escherichia coli K-12 purF; Arabidopsis thaliana ASE1, ASE2, ASE3; Bacillus subtilis subsp. subtilis str. 168 purF]; 4-amino-4-deoxychorismate synthase (2-amino-4-deoxychorismate-forming) (EC 2.6.1.123); aminodeoxychorismate synthase (EC 2.6.1.85) [Saccharomyces cerevisiae S288C ABZ1; Escherichia coli K-12 pabA, pabB; Arabidopsis thaliana ADCS; Bacillus subtilis subsp. subtilis str. 168 pabA, pabB]; glutamate synthase (NADPH) (EC 1.4.1.13) [Escherichia coli K-12 gltB, gltD; Bacillus subtilis subsp. subtilis str. 168 gltA, gltB]; glutamate synthase (NADH) (EC 1.4.1.14) [Saccharomyces cerevisiae S288C GLT1; Arabidopsis thaliana GLT1]; glutamate synthase (ferredoxin) (EC 1.4.7.1) [Arabidopsis thaliana GLU1, GLU2]; no enzyme assigned
   note: ec 2.6.1.85 (see R01716, R00256+R05552)   ec 6.3.4.2 (see R00573, R00256+R00571)   ec 6.3.5.4 (see R00578, R00256+R00483)   ec 6.3.5.5 (see R00575, R00256+R10948+R10949+R01395)   ec 2.6.1.123 (see R12939, R00256+R12937+R12938); Glutaminase hydrolyzes |FRAME: GLN|, releasing |FRAME: AMMONIA|. When the glutaminase is a free-standing enzyme, the released ammonia quickly binds a proton to become |FRAME:AMMONIUM|, which is more stable at neutral pH.  However, many enzymes are multifunctional, containing both a glutaminase domain and an additional domain that utilizes ammonia. The two active sites in such enzymes are connected by channel through which the ammonia molecules are transferred directly to the next active site. These channels are specific for |FRAME: AMMONIA| and do not transfer |FRAME: AMMONIUM| ions |CITS: [Mullins99][15849257][17559838][18220365][19921932]|.  This is different from stand-alone glutaminases, which can produce ammonium, the more stable form under neutral pH.; natural substrates
   ids: KEGG R00256; MetaCyc GLUTAMIN-RXN,RXN-22710; SABIO-RK 762; BRENDA BR22683
2. ATP + L-aspartyl-tRNAAsn = ADP + 4-phosphooxy-L-aspartyl-tRNAAsn
   enzyme: asparaginyl-tRNA synthase (glutamine-hydrolysing) (EC 6.3.5.6) [Bacillus subtilis subsp. subtilis str. 168 gatB]; no enzyme assigned
   note: natural substrates, nucleotide
   ids: MetaCyc RXN-20080; BRENDA BR52708
3. ATP + L-Aspartate + tRNA(Asn) <=> AMP + Diphosphate + L-Aspartyl-tRNA(Asn)
   enzyme: aspartate-tRNAAsn ligase (EC 6.1.1.23) [Bacillus subtilis subsp. subtilis str. 168 aspS]
   note: natural substrates, nucleotide
   ids: KEGG R03647; MetaCyc RXN490-3616
4. 4-phosphooxy-L-aspartyl-[tRNAAsn] + ammonia = L-asparaginyl-[tRNAAsn] + phosphate
   enzyme: no enzyme assigned
   note: natural substrates, nucleotide
   ids: MetaCyc RXN-20081
Gene names in square brackets are Swiss-Prot proteins with that EC number.